Caption: Pathway A represents the typical classic peroxidase cycle. Pathway B shows the formation of MPO Compound I* and its conversion to MPO-Fe(III) through the formation of Compound II mediated by mesna.
Paper: Mesna (2-mercaptoethane sodium sulfonate) functions as a regulator of myeloperoxidase. Roohi Jeelani, et al. Free Radic Biol Med. ;110:54-62. PMC6859649, F9
Pathway figure: Working kinetic model for mesna interactions with MPO
